Type: synthetic organic, approved drug

Targets:
- L-Tryptophan hydroxylase 1 [TPH1] (inhibitor, inhibition, selective; human)
- L-Tryptophan hydroxylase 2 [TPH2] (inhibitor, inhibition, selective; human)

Ligand: fenfluramine